3-(3-hydroxy-phenyl)propanoic acid hydroxylase
Rhea reaction RHEA:27846

Enzyme classification: EC 1.14.13.127, 3-(3-hydroxy-phenyl)propanoic acid hydroxylase
Equation: (2E)-3-(3-hydroxyphenyl)prop-2-enoate + NADH + O2 + H(+) = (2E)-3-(2,3-dihydroxyphenyl)prop-2-enoate + NAD(+) + H2O
Left side:
- (2E)-3-(3-hydroxyphenyl)prop-2-enoate [trans-3-coumarate]: CHEBI:47928; formula C9H7O3, charge -1; SMILES O=C([O-])/C=C/c1cccc(O)c1
- NADH [NADH(2−)]: CHEBI:57945; formula C21H27N7O14P2, charge -2; SMILES NC(=O)C1=CN([C@@H]2O[C@H](COP(=O)([O-])OP(=O)([O-])OC[C@H]3O[C@@H](n4cnc5c(N)ncnc54)[C@H](O)[C@@H]3O)[C@@H](O)[C@H]2O)C=CC1
- O2 [dioxygen]: CHEBI:15379; formula O2, charge 0; SMILES O=O
- H(+) [hydron]: CHEBI:15378; formula H, charge 1; SMILES [H+]
Right side:
- (2E)-3-(2,3-dihydroxyphenyl)prop-2-enoate [2,3-dihydroxy-trans-cinnamate]: CHEBI:58642; formula C9H7O4, charge -1; SMILES O=C([O-])/C=C/c1cccc(O)c1O
- NAD(+) [NAD(1−)]: CHEBI:57540; formula C21H26N7O14P2, charge -1; SMILES NC(=O)c1ccc[n+]([C@@H]2O[C@H](COP(=O)([O-])OP(=O)([O-])OC[C@H]3O[C@@H](n4cnc5c(N)ncnc54)[C@H](O)[C@@H]3O)[C@@H](O)[C@H]2O)c1
- H2O [water]: CHEBI:15377; formula H2O, charge 0; SMILES O
Reaction SMILES (left to right): O=C([O-])/C=C/C1=CC(O)=CC=C1.NC(=O)C1=CN([C@@H]2O[C@H](COP(=O)([O-])OP(=O)([O-])OC[C@H]3O[C@@H](N4C=NC5=C4N=CN=C5N)[C@H](O)[C@@H]3O)[C@@H](O)[C@H]2O)C=CC1.O=O.[H+]>>O=C([O-])/C=C/C1=C(O)C(O)=CC=C1.NC(=O)C1=CC=C[N+]([C@@H]2O[C@H](COP(=O)([O-])OP(=O)([O-])OC[C@H]3O[C@@H](N4C=NC5=C4N=CN=C5N)[C@H](O)[C@@H]3O)[C@@H](O)[C@H]2O)=C1.[H]O[H]
Status: approved, chemically balanced.
Cross-references: EcoCyc RXN-10040; MetaCyc RXN-10040; KEGG R06787

Enzymes curated in Swiss-Prot (31 proteins, 30 organisms):
- Burkholderia cenocepacia (strain HI2424): mhpA, 3-(3-hydroxy-phenyl)propionate/3-hydroxycinnamic acid hydroxylase (A0KE38; by sequence model)
- Burkholderia orbicola (strain AU 1054): mhpA, 3-(3-hydroxy-phenyl)propionate/3-hydroxycinnamic acid hydroxylase (Q1BGA7; by sequence model)
- Burkholderia vietnamiensis (strain G4 / LMG 22486) (Burkholderia cepacia (strain R1808)): mhpA1, 3-(3-hydroxy-phenyl)propionate/3-hydroxycinnamic acid hydroxylase 1 (A4JPY1; by sequence model); mhpA2, 3-(3-hydroxy-phenyl)propionate/3-hydroxycinnamic acid hydroxylase 2 (A4JQH4; by sequence model)
- Comamonas testosteroni (Pseudomonas testosteroni): mhpA, 3-(3-hydroxy-phenyl)propionate/3-hydroxycinnamic acid hydroxylase (Q9S158; by sequence model)
- Cupriavidus pinatubonensis (strain JMP 134 / LMG 1197) (Cupriavidus necator (strain JMP 134)): mhpA, 3-(3-hydroxy-phenyl)propionate/3-hydroxycinnamic acid hydroxylase (Q476N1; by sequence model)
- Escherichia coli (strain 55989 / EAEC): mhpA, 3-(3-hydroxy-phenyl)propionate/3-hydroxycinnamic acid hydroxylase (B7L503; by sequence model)
- Escherichia coli (strain K12 / DH10B): mhpA, 3-(3-hydroxy-phenyl)propionate/3-hydroxycinnamic acid hydroxylase (B1XBJ4; by sequence model)
- Escherichia coli (strain K12): mhpA, 3-(3-hydroxy-phenyl)propionate/3-hydroxycinnamic acid hydroxylase (P77397)
- Escherichia coli (strain SE11): mhpA, 3-(3-hydroxy-phenyl)propionate/3-hydroxycinnamic acid hydroxylase (B6HZX3; by sequence model)
- Escherichia coli (strain SMS-3-5 / SECEC): mhpA, 3-(3-hydroxy-phenyl)propionate/3-hydroxycinnamic acid hydroxylase (B1LIN2; by sequence model)
- Escherichia coli O139:H28 (strain E24377A / ETEC): mhpA, 3-(3-hydroxy-phenyl)propionate/3-hydroxycinnamic acid hydroxylase (A7ZI94; by sequence model)
- Escherichia coli O157:H7: mhpA, 3-(3-hydroxy-phenyl)propionate/3-hydroxycinnamic acid hydroxylase (Q8X680; by sequence model)
- Escherichia coli O157:H7 (strain EC4115 / EHEC): mhpA, 3-(3-hydroxy-phenyl)propionate/3-hydroxycinnamic acid hydroxylase (B5Z2Q2; by sequence model)
- Escherichia coli O17:K52:H18 (strain UMN026 / ExPEC): mhpA, 3-(3-hydroxy-phenyl)propionate/3-hydroxycinnamic acid hydroxylase (B7N8Q4; by sequence model)
- Escherichia coli O7:K1 (strain IAI39 / ExPEC): mhpA, 3-(3-hydroxy-phenyl)propionate/3-hydroxycinnamic acid hydroxylase (B7NK08; by sequence model)
- Escherichia coli O8 (strain IAI1): mhpA, 3-(3-hydroxy-phenyl)propionate/3-hydroxycinnamic acid hydroxylase (B7M2Z5; by sequence model)
- Escherichia coli O81 (strain ED1a): mhpA, 3-(3-hydroxy-phenyl)propionate/3-hydroxycinnamic acid hydroxylase (B7MPB4; by sequence model)
- Escherichia coli O9:H4 (strain HS): mhpA, 3-(3-hydroxy-phenyl)propionate/3-hydroxycinnamic acid hydroxylase (A7ZWZ4; by sequence model)
- Klebsiella pneumoniae subsp. pneumoniae (strain ATCC 700721 / MGH 78578): mhpA, 3-(3-hydroxy-phenyl)propionate/3-hydroxycinnamic acid hydroxylase (A6TAC9; by sequence model)
- Klebsiella variicola (strain 342) (Klebsiella pneumoniae): mhpA, 3-(3-hydroxy-phenyl)propionate/3-hydroxycinnamic acid hydroxylase (B5XQI9; by sequence model)
- Mycobacterium avium (strain 104): mhpA, 3-(3-hydroxy-phenyl)propionate/3-hydroxycinnamic acid hydroxylase (A0QB57; by sequence model)
- Mycobacterium sp. (strain JLS): mhpA, 3-(3-hydroxy-phenyl)propionate/3-hydroxycinnamic acid hydroxylase (A3Q339; by sequence model)
- Mycobacterium sp. (strain KMS): mhpA, 3-(3-hydroxy-phenyl)propionate/3-hydroxycinnamic acid hydroxylase (A1UJP4; by sequence model)
- Mycobacterium sp. (strain MCS): mhpA, 3-(3-hydroxy-phenyl)propionate/3-hydroxycinnamic acid hydroxylase (Q1B5E2; by sequence model)
- Mycolicibacterium gilvum (strain PYR-GCK) (Mycobacterium gilvum (strain PYR-GCK)): mhpA, 3-(3-hydroxy-phenyl)propionate/3-hydroxycinnamic acid hydroxylase (A4T8B6; by sequence model)
- Mycolicibacterium paratuberculosis (strain ATCC BAA-968 / K-10) (Mycobacterium paratuberculosis): mhpA, 3-(3-hydroxy-phenyl)propionate/3-hydroxycinnamic acid hydroxylase (Q742Z1; by sequence model)
- Mycolicibacterium smegmatis (strain ATCC 700084 / mc(2)155) (Mycobacterium smegmatis): mhpA, 3-(3-hydroxy-phenyl)propionate/3-hydroxycinnamic acid hydroxylase (A0R1T4; by sequence model)
- Mycolicibacterium vanbaalenii (strain DSM 7251 / JCM 13017 / BCRC 16820 / KCTC 9966 / NRRL B-24157 / PYR-1) (Mycobacterium vanbaalenii): mhpA, 3-(3-hydroxy-phenyl)propionate/3-hydroxycinnamic acid hydroxylase (A1TCX2; by sequence model)
- Paraburkholderia xenovorans (strain LB400): mhpA, 3-(3-hydroxy-phenyl)propionate/3-hydroxycinnamic acid hydroxylase (Q13QI0; by sequence model)
- Shigella sonnei (strain Ss046): mhpA, 3-(3-hydroxy-phenyl)propionate/3-hydroxycinnamic acid hydroxylase (Q3Z585; by sequence model)

Literature: PMID:9603882
